Automatic matches of the figure's words to Homo sapiens gene names (unchecked): MDM2, TP53, RSL1D1

Caption: Under normal conditions, p53 is strictly maintained at low levels by MDM2, and CSIG predominantly localizes to the nucleolus in a RNA-dependent manner (left panel). In response to nucleolar stress, CSIG translocates into the nucleoplasm, where it interacts with MDM2 and inhibits MDM2-mediated p53 ubiquitination and degradation (right panel). The nucleoplasmic CSIG is degraded gradually. Decreased levels of CSIG allow p53 to return to basal levels.
Paper: Regulation of the MDM2-p53 pathway by the nucleolar protein CSIG in response to nucleolar stress. Nan Xie, et al. Sci Rep. 2016;6:36171. PMC5095888, F8
Pathway figure: Regulation of the MDM2-p53 pathway by the nucleolar protein CSIG in response to nucleolar stress
